Automatic matches of the figure's words to Homo sapiens gene names (unchecked): SMPD2, SPTLC2, DES, SMS, RAI1, ASAH2, ACER1, DAND5, CERS4, SPHK2, IARS1, IRS1, IRS2, IRS4, BAD, PIK3CA, PIK3CB, PIK3CD, PIK3CG, PIK3R3, PIK3R4, PIK3R5, PIK3R6, PIK3R1, PIK3R2, PTEN, AKT1, AKT2, AKT3, SLC2A2, GSK3A, GSK3B, TSC2, TSC1, CCL26, MTOR, ANXA6, UBASH3B, CANX, TFRC, CIP2A, CCDC8, MED17, SF1

Caption: Graphical presentation of the relationship between PI3K/Akt/mTOR and sphingolipid pathways in the insulin resistance development induced by high-fat feeding.
Paper: Time-Dependent Changes in Hepatic Sphingolipid Accumulation and PI3K/Akt/mTOR Signaling Pathway in a Rat Model of NAFLD. Klaudia Sztolsztener, et al. Int J Mol Sci. 2021 Nov;22(22):12478. PMC8618899, S1
Pathway figure: Time-Dependent Changes in Hepatic Sphingolipid Accumulation and PI3K/Akt/mTOR Signaling Pathway in a Rat Model of NAFLD
